Reaction: 5-Hydroxyferuloyl-CoA + NADPH = 3 H(+) + 5-Hydroxyconiferaldehyde + NADP(+) + CoA
Mass and charge balanced.

The same reaction in each source database:
- KEGG: 5-Hydroxyferuloyl-CoA + NADPH + H+ <=> 5-Hydroxyconiferaldehyde + CoA + NADP+
- ModelSEED: NADPH + H+ + 5-Hydroxyferuloyl-CoA = NADP + CoA + 5-Hydroxyconiferaldehyde

Names: cinnamaldehyde:NADP+ oxidoreductase (CoA-cinnamoylating); R06569; cinnamoyl-CoA reductase
EC numbers: 1.2.1.44 (cinnamoyl-CoA reductase)
Source identifiers: KEGG R06569, ModelSEED rxn04423
MetaNetX MNXR195943
